Scn11a mouse PMID:25959819
GO-CAM causal activity model. Organism: Mus musculus.

Activities:
1. activity of Scn11a [mutant phenotype: PMID 25959819]
   occurs in: sensory neuron [PMID 25959819]
   part of: detection of temperature stimulus involved in sensory perception of pain [PMID 25959819]
2. activity of Scn11a [mutant phenotype: PMID 25959819]
   occurs in: sensory neuron [PMID 25959819]
   part of: response to xenobiotic stimulus [PMID 25959819]
3. activity of Scn11a [mutant phenotype: PMID 25959819]
   occurs in: sensory neuron [PMID 25959819]
   part of: action potential initiation [PMID 25959819]
4. activity of Scn11a [mutant phenotype: PMID 25959819]
   occurs in: sensory neuron [PMID 25959819]
   part of: cellular response to cold [PMID 25959819]

Gene products: Scn11a